ALKALOID SYNTHESIS in Cricetulus griseus
Subsystem of iCHOv1, a genome-scale metabolic model of Cricetulus griseus. It holds 5 reactions and 7 genes.

reaction | equation | compartment | EC | gene rule | PMID
Carboxylesterase (cocaine) (er) | Cocaine + H2O => Benzoate + Ecgonine methyl ester + H+ | endoplasmic reticulum | 3.1.1.84 | Ces2 or Bche | -
Ecgonine methyl esterase (ER) | Ecgonine methyl ester + H2O => Ecgon r + H+ + Methanol | endoplasmic reticulum | 3.1.1.- | Aadac | -
Ecgonine isomerase (ER) | Ecgon r <=> Pseudoecgonine | endoplasmic reticulum | 5.1.-.- | - | -
Pseudoecgonine CoA transferase (ER) | ATP + CoA + H+ + Pseudoecgonine => AMP + Pseudoecgonyl-CoA + Diphosphate | endoplasmic reticulum | - | - | -
N-Methylputrescine:oxygen oxidoreductase (deaminating) | N-Methylputrescine + O2 => 1-Methylpyrrolinium + Hydrogen peroxide + Ammonium | cytosol | 1.4.3.21, 1.4.3.6 | LOC100771382 or Aoc2 or Aoc3 or LOC100763954 | -

Genes: Ces2, Bche, Aadac, LOC100771382, Aoc2, Aoc3, LOC100763954